4-Hydroxyphthalate degradation (PW246846)

Organism: Comamonas testosteroni
Category: Metabolic

Summary
Bacteria such as Comamonas testosteroni plays a crucial role in degradation of 4-hydroxyphthalate, an environmental pollutant. 4-hydroxyphthalate is degraded by Comamonas testosterone, yielding precursors used in the benzoate degradation pathway to yield carbon and energy, which is vital for the bacteria's growth and survival. Although the precise mechanisms of 4-hydroxyphthalate uptake, potentially facilitated by MFS transporters, are not fully understood, the subsequent enzymatic breakdown within the cell yields 4-Carboxy-2-hydroxymuconate semialdehyde, an essential intermediate for the benzoate degradation pathway.

Compounds and other labels in the diagram
3-Hydroxybenzoic acid; NAD; NADPH; Phenol; Protocatechuic acid